Type: complex
Organism: Homo sapiens

Targets:
1. [this complex] up-regulates Activated PSC (phenotype). PMID 32928643
2. [this complex] up-regulates the quantity of BCL2 (indirect). PMID 15721307
3. [this complex] up-regulates Cell_adhesion (phenotype) (indirect). PMID 25388208
4. [this complex] increases the expression of DLL1 (indirect). PMID 25786978
5. [this complex] increases the expression of JAG1 (indirect). PMID 25786978
6. [this complex] up-regulates the activity of PTK2 (indirect). PMID 15688067

Regulator: A5/b1 integrin
Identifier: SIGNOR-C163
Members: ITGB1, ITGA5